Automatic matches of the figure's words to Mus musculus gene names (unchecked): Cat, Nfe2l2, Keap1, 106821731, hs, oh

Caption: Effects of heat stress on antioxidant capacity and related signaling pathway of rabbits. (A) Thermoneutral temperature. (B) Heat stress. (C) Nrf pathway-Induction of oxidative stress.
Paper: Impacts of Heat Stress on Rabbit Immune Function, Endocrine, Blood Biochemical Changes, Antioxidant Capacity and Production Performance, and the Potential Mitigation Strategies of Nutritional Intervention. Zi-Long Liang, et al. Front Vet Sci. 2022;9:906084. PMC9201964, F2
Pathway figure: Impacts of Heat Stress on Rabbit Immune Function, Endocrine, Blood Biochemical Changes, Antioxidant Capacity and Production Performance, and the Potential Mitigation Strategies of Nutritional Intervention
